Reaction catalysed:
- N2 + 4 reduced [flavodoxin] + 16 ATP + 16 H2O = 4 oxidized [flavodoxin] + H2 + 2 NH4(+) + 16 ADP + 16 phosphate + 18 H(+)
Rhea reactions: N2 + 4 reduced [flavodoxin] + 16 ATP + 16 H2O = 4 oxidized [flavodoxin] + H2 + 2 NH4(+) + 16 ADP + 16 phosphate + 18 H(+) (RHEA:15645)

This is EC 1.19.6.1, nitrogenase (flavodoxin).
Class: Oxidoreductases (EC 1.-.-.-) > Acting on reduced flavodoxin as donor (EC 1.19.-.-) > With dinitrogen as acceptor (EC 1.19.6.-)
Comments:
- Composed of two components, dinitrogen reductase and dinitrogenase, that can be separated but are both required for nitrogenase activity.
- Dinitrogen reductase is a [4Fe-4S] protein, which, at the expense of ATP, transfers electrons from a dedicated flavodoxin to dinitrogenase.
- Dinitrogenase is a protein complex that contains either a molybdenum-iron cofactor, a vanadium-iron cofactor, or an iron-iron cofactor, that reduces dinitrogen in three succesive two-electron reductions from nitrogen to diimine to hydrazine to two molecules of ammonia.
- The reduction is initiated by formation of hydrogen.
- The enzyme can also reduce acetylene to ethylene (but only very slowly to ethane), azide to nitrogen and ammonia, and cyanide to methane and ammonia.
- In the absence of a suitable substrate, hydrogen is slowly formed.
- Some enzymes utilize ferredoxin rather than flavodoxin as the electron donor (see EC 1.18.6.1).
